(R)-pantothenate biosynthesis in Thermus thermophilus (strain ATCC BAA-163 / DSM 7039 / HB27)

Class: Cofactor biosynthesis

Sub-pathway: (R)-pantoate from 3-methyl-2-oxobutanoate
Step 1 of 2: 3-methyl-2-oxobutanoate hydroxymethyltransferase, gene panB (TT_C0039), UniProt Q72LM0, EC 2.1.2.11
  (6R)-5,10-methylene-5,6,7,8-tetrahydrofolate + 3-methyl-2-oxobutanoate + H2O = 2-dehydropantoate + (6S)-5,6,7,8-tetrahydrofolate [RHEA:11824]
  Cofactors: Mg(2+)
  Location: Cytoplasm
  Evidence for the pathway: by sequence model

Sub-pathway: beta-alanine from L-aspartate
Step 1 of 1: Aspartate 1-decarboxylase, gene panD (TT_C0241), UniProt Q72L22, EC 4.1.1.11
  L-aspartate + H(+) = beta-alanine + CO2 [RHEA:19497]
  Cofactors: pyruvate
  Location: Cytoplasm
  Evidence for the pathway: by sequence model

Sub-pathway: (R)-pantothenate from (R)-pantoate and beta-alanine
Step 1 of 1: Pantothenate synthetase, gene panC (TT_C1416), UniProt Q72HS0, EC 6.3.2.1
  (R)-pantoate + beta-alanine + ATP = (R)-pantothenate + AMP + diphosphate + H(+) [RHEA:10912]
  Location: Cytoplasm
  Evidence for the pathway: by sequence model
